CAV2: pathway-derived functional interactions
Reactome functional interaction network. Organism: Homo sapiens.

- CAV2 is functionally linked, without direction, to [same complex, shared input] HRAS, SDC2.